# glutamate receptor 3
KEGG ortholog K05199
Symbol: GRIA3

[Pathways]
- cAMP signaling pathway (map04024)
- Neuroactive ligand-receptor interaction (map04080)
- Neuroactive ligand signaling (map04082)
- Circadian entrainment (map04713)
- Retrograde endocannabinoid signaling (map04723)
- Glutamatergic synapse (map04724)
- Dopaminergic synapse (map04728)
- Long-term depression (map04730)
- map04900 (map04900)
- Huntington disease (map05016)
- Spinocerebellar ataxia (map05017)
- Pathways of neurodegeneration - multiple diseases (map05022)
- Amphetamine addiction (map05031)
- Nicotine addiction (map05033)
- Transcriptional misregulation in cancer (map05202)

[Diseases]
- X-linked syndromic intellectual developmental disorder (H00658)

[Functional classification]
- KEGG Orthology (KO) > Brite Hierarchies > Protein families: signaling and cellular processes > Ion channels
- Ion channels > Ligand-gated channels > Glutamate (ionotropic)

[Genes in model organisms]
- Homo sapiens (human): GRIA3
- Mus musculus (house mouse): Gria3
- Drosophila melanogaster (fruit fly): GluRIB, GluRIA
- Rattus norvegicus (rat): Gria3
- Danio rerio (zebrafish): gria3a, gria3b

[Cross-references]
- GO: 0004971 0005234
- TC: 1.A.10.1.4

[References]
- Rampersad V et al. Human glutamate receptor hGluR3 flip and flop isoforms: cloning and sequencing of the cDNAs and primary structure of the proteins. Biochim Biophys Acta 1219:563-6 (1994) PMID:7918660
